Pathway figure: The TRAIL apoptosis pathway
Paper: Developing TRAIL/TRAIL-death receptor-based cancer therapies. Xun Yuan, et al. Cancer Metastasis Rev. 2018 Dec;37(4):733-748. PMC6138568, F1
Automatic matches of the figure's words to Homo sapiens gene names (unchecked): TNFSF10, FADD, HLA-DRB4, TNFRSF10A, TNFRSF10B, CFLAR, BID, APAF1, CASP6

Caption: The TRAIL apoptosis pathway. In response to TRAIL stimulation, FADD, caspase-8/10 and c-FLIP are recruited to death receptors DR4 and DR5 to form the death-inducing signaling complex (DISC), which triggers apoptosis. DcR1, DcR2 and osteoprotegerin are three decoy receptors. DcR1 lacks intracellular domain while DcR2 contains truncated death domain. Osteoprotegerin is a soluble decoy receptor.
